# EIF2B1
Type: protein
Organism: Homo sapiens
Identifier: Q14232
Protein name: Translation initiation factor eIF2B subunit alpha

Targets:
1. EIF2B1 up-regulates the activity of EIF2S1 as a guanine nucleotide exchange factor. PMID 15054402
2. EIF2B1 up-regulates the activity of EIF2S2 as a guanine nucleotide exchange factor. PMID 15054402
3. EIF2B1 up-regulates the activity of EIF2S3 as a guanine nucleotide exchange factor. PMID 15054402
4. EIF2B1 up-regulates the activity of Ternary_GTP_eIF2_tRNA_complex (complex) as a guanine nucleotide exchange factor. PMID 15054402